EC 3.3.2.6: leukotriene-A4 hydrolase

Other names: leukotriene A4 hydrolase; LTA-4 hydrolase
Class: Hydrolases (EC 3.-.-.-) > Acting on ether bonds (EC 3.3.-.-) > Ether hydrolases (EC 3.3.2.-)
Reaction catalysed:
- leukotriene A4 + H2O = leukotriene B4
Rhea reactions: leukotriene A4 + H2O = leukotriene B4 (RHEA:22324)
Comments:
- A bifunctional zinc metalloprotease that displays both epoxide hydrolase and aminopeptidase activities.
- It preferentially cleaves tripeptides at an arginyl bond, with dipeptides and tetrapeptides being poorer substrates.
- It also converts leukotriene A4 into leukotriene B4, unlike EC 3.2.2.10 which converts leukotriene A4 into 5,6-dihydroxy-7,9,11,14-eicosatetraenoic acid.
Cofactors recorded on its proteins: Zn(2+) (8)
Pathways recorded on its proteins:
- Lipid metabolism; leukotriene B4 biosynthesis (8)

Swiss-Prot proteins (8 in 8 organisms):
- Bos taurus (Bovine): LTA4H (Q3SZH7)
- Botrytis cinerea (strain B05.10) (Noble rot fungus) (Botryotinia fuckeliana): BC1G_09514 (A6SAG8)
- Cavia porcellus (Guinea pig): LTA4H (P19602)
- Chinchilla lanigera (Long-tailed chinchilla) (Chinchilla villidera): LTA4H (Q6S9C8)
- Homo sapiens (Human): LTA4H (P09960)
- Mus musculus (Mouse): Lta4h (P24527)
- Rattus norvegicus (Rat): Lta4h (P30349)
- Xenopus laevis (African clawed frog): lta4h.L (Q6IP81)
